MNXR184331: reaction in the MetaNetX namespace

Reaction: N5-Formyl-THF-Glu-N (MNXM1101086) = a 5,10-methenyltetrahydrofolate (MNXM1101127) + H2O (WATER)
Not balanced or not checked.

The same reaction in each source database:
- ModelSEED rxn41948: H2O + 5-10-METHENYL-THF-GLU-N = H+ + N5-Formyl-THF-Glu-N
